Relations of Homo sapiens CDCP1 in Comparative Toxicogenomics Database, through Pathway Commons
Pathway Commons computed the links between genes from records about chemicals. Many just mean that two genes share a chemical or a treatment in the cited papers.

CDCP1 has its expression controlled by NOG [PMID 27188386].
CDCP1 is affected by 1,1,1-Trichloro-2-(o-chlorophenyl)-2-(p-chlorophenyl)ethane [PMID 18204070]; 17beta-estradiol [PMID 15289156, 23019147]; 2,2',4,4',5,5'-hexachlorobiphenyl [PMID 23146750]; 2-palmitoylglycerol [PMID 37199045]; 3,4-dichloroaniline [PMID 24172598]; Arsenic [PMID 18414638]; BKM120 [PMID 36139627]; N(alpha)-methyl-L-tryptophan [PMID 31054353]; S-(1,2-dichlorovinyl)-L-cysteine [PMID 35811015]; aflatoxin B1 [PMID 22100608, 23630614, 30157460]; aldehyde [PMID 25014914]; all-trans-retinoic acid [PMID 21934132]; aristolochic acid A [PMID 33212167]; benzene [PMID 19162166]; benzo[a]pyrene [PMID 22316170, 27901495, 30157460, 32234424, 32417428]; benzo[a]pyrene diol epoxide I [PMID 20382639]; bis(2-ethylhexyl) phthalate [PMID 31163220]; bisphenol A [PMID 31601247]; butan-1-ol [PMID 29432896]; butanal [PMID 26079696]; cadmium dichloride [PMID 26472689]; calcitriol [PMID 26485663]; crocidolite asbestos [PMID 18687144]; diazinon [PMID 22964155]; diuron [PMID 24172598].
CDCP1 is affected by dorsomorphin [PMID 27188386]; doxorubicin [PMID 29803840, 30031762]; entinostat [PMID 26272509, 27188386]; folic acid [PMID 21867686]; hydrogen peroxide [PMID 18951874]; ivermectin [PMID 32959892]; lipopolysaccharide [PMID 35811015]; nickel atom [PMID 25583101]; paracetamol [PMID 29067470]; pentanal [PMID 26079696]; poly(ethylene glycol) [PMID 24888373]; potassium chromate [PMID 22714537]; propanal [PMID 26079696]; silicon dioxide [PMID 23806026, 25895662]; sodium arsenite [PMID 29301061]; sotorasib [PMID 36139627]; tert-butyl hydroperoxide [PMID 15336504]; trametinib [PMID 36139627]; triclosan [PMID 30510588]; valproic acid [PMID 23179753, 23527032, 24383497, 28001369].